Possible Homo sapiens genes, matched automatically to the figure's text: CRH

Caption: Bidirectional communication between the gut and the brain: the roles of the vagal and spinal afferent pathways, the circulatory system, and the HPA axis. In pathological conditions, both intestinal and BBB permeability are increased, allowing gut-derived molecules such as Trp derivatives, LPS, cytokines, and immune cells to translocate into systemic circulation through the compromised intestinal barrier. These molecules subsequently reach cerebral regions via blood flow. Simultaneously, certain molecules traverse the BBB to access the CNS, where they modulate neuronal function and synaptic plasticity. In the HPA axis pathway, gut microbiota dysbiosis and disrupted Trp metabolism trigger HPA axis hyperactivity, accompanied by aberrant elevation of corticosterone/cortisol levels that interfere with neuronal homeostasis. Through the vagal and spinal afferent pathways, Trp metabolites binds to receptors on vagal and spinal afferent neurons, transmitting signals to central neural circuits and exerting regulatory effects on brain function
Paper: Molecular mechanisms and therapeutic potential of tryptophan metabolism in gut-brain signaling transduction: a narrative review. Jiuba Zhang, et al. J Neuroinflammation. 2026;23(NA). PMC13094116, F3
Pathway figure: Bidirectional communication between the gut and the brain: the roles of the vagal and spinal afferent pathways, the circulatory system, and the HPA axis
